aspartate carbamoyltransferase catalytic subunit
KEGG ortholog K00609
Symbol: pyrB, PYR2
EC: 2.1.3.2

## Reactions catalysed
- Carbamoyl phosphate + L-Aspartate <=> Orthophosphate + N-Carbamoyl-L-aspartate (R01397)

## Pathways
- Pyrimidine metabolism (map00240)
- Alanine, aspartate and glutamate metabolism (map00250)
- Metabolic pathways (map01100)
- Biosynthesis of cofactors (map01240)

## Modules
- De novo pyrimidine biosynthesis, glutamine (+ PRPP) => UMP (M00051)

## Functional classification
- Enzymes > 2. Transferases > 2.1  Transferring one-carbon groups > 2.1.3  Carboxy- and carbamoyltransferases > 2.1.3.2  aspartate carbamoyltransferase

## Genes in model organisms
- Arabidopsis thaliana (thale cress): PYRB
- Escherichia coli K-12 MG1655: pyrB
- Bacillus subtilis subsp. subtilis 168: pyrB
- Oryza sativa japonica (Japanese rice): ATCase
- Mycobacterium tuberculosis H37Rv: pyrB
- Pseudomonas aeruginosa PAO1: pyrB
- Synechocystis sp. PCC 6803: pyrB

## Cross-references
- COG: COG0540
- GO: 0004070

## References
- Hoover TA et al. Nucleotide sequence of the structural gene (pyrB) that encodes the catalytic polypeptide of aspartate transcarbamoylase of Escherichia coli. Proc Natl Acad Sci U S A 80:2462-6 (1983) PMID:6302686
